Gzmm (MGI:MGI:99549)
Organism: Mus musculus
Type: Gene Ontology causal activity model

Annotated activities:
- Gzmm has endopeptidase activity [PMID 15454490]
- Gzmm acts causally upstream of or within T cell mediated cytotoxicity [PMID 15454490]
- Gzmm has protein binding [PMID 15454490]